Enzyme class EC 1.23.1.-: Oxidoreductases > Reducing C-O-C group as acceptor > With NADH or NADPH as donor

Members:

- EC 1.23.1.1: (+)-pinoresinol reductase. (+)-lariciresinol + NADP(+) = (+)-pinoresinol + NADPH + H(+)
- EC 1.23.1.2: (+)-lariciresinol reductase. (-)-secoisolariciresinol + NADP(+) = (+)-lariciresinol + NADPH + H(+)
- EC 1.23.1.3: (-)-pinoresinol reductase. (-)-lariciresinol + NADP(+) = (-)-pinoresinol + NADPH + H(+)
- EC 1.23.1.4: (-)-lariciresinol reductase. (+)-secoisolariciresinol + NADP(+) = (-)-lariciresinol + NADPH + H(+)
